Target: SMTN
Organism: Homo sapiens
Identifier: P53814
Protein name: Smoothelin

Regulation collected from pathway and interaction resources:
- AR (Androgen receptor) regulates transcription of SMTN [HTRIdb; PMID 20610535]
- NOTCH1 (Neurogenic locus notch homolog protein 1) represses transcription of SMTN [TFactS; PMID 15987768]
- Binding partners, no direction known: ACTA1 [HPRD, SPIKE; PMID 14523566, 16189514]; BRMS1 [HPRD, SPIKE; PMID 16919237, 17145710]

Intercellular roles and location: intracellular